A KEGG ortholog group

Diseases
  X-linked intellectual developmental disorder (H00480)

Functional classification
  KEGG Orthology (KO) > Brite Hierarchies > Protein families: genetic information processing > Membrane trafficking
  Membrane trafficking > Endoplasmic reticulum (ER) - Golgi transport > Others > Others

This ortholog is STING ER exit protein.
KEGG ortholog K24996
Symbol: STEEP1

Genes in model organisms
  Homo sapiens (human): STEEP1
  Mus musculus (house mouse): Steep1
  Drosophila melanogaster (fruit fly): CG16865
  Caenorhabditis elegans (nematode): Y66D12A.8
  Rattus norvegicus (rat): Steep1
  Danio rerio (zebrafish): steep1

References
  Zhang BC et al. STEEP mediates STING ER exit and activation of signaling. Nat Immunol 21:868-879 (2020) doi:10.1038/s41590-020-0730-5
